PTTG2: innate immunity interactions
Curated in InnateDB. Organism: Homo sapiens.

APP physically associates with PTTG2 (physical association). protein array, PMID 21832049